# STAT1 (signal transducer and activator of transcription 1)

Organism: Homo sapiens
Source: CollecTRI
Content: signed transcription factor to target gene interactions collected from curated and text-mined resources

Activated targets (144):
- ADAR (adenosine deaminase RNA specific): DoRothEA-A; PMID 10095120
- AGT (angiotensinogen): ExTRI, NTNU curated, Pavlidis2021; PMID 16949687
- AIM2 (absent in melanoma 2): DoRothEA-A; PMID 17558387, 19122651, 22951020
- APOC2 (apolipoprotein C2): ExTRI, NTNU curated; PMID 22808166
- APP (amyloid beta precursor protein): GEREDB, TRRUST; PMID 19508864, 9841227
- ATG4C (autophagy related 4C cysteine peptidase): DoRothEA-A; PMID 22951020
- BAX (BCL2 associated X, apoptosis regulator): ExTRI, NTNU curated, TRRUST; PMID 17346710, 19801665, 20567883
- BCL6 (BCL6 transcription repressor): DoRothEA-A, TFactS; PMID 15596057, 19122651
- BRD8 (bromodomain containing 8): DoRothEA-A; PMID 22951020
- CASP4 (caspase 4): ExTRI, NTNU curated; PMID 12198138, 21530491
- CASP8 (caspase 8): ExTRI, NTNU curated; PMID 17565448
- CCL1 (C-C motif chemokine ligand 1): GEREDB; PMID 18981157
- CCL19 (C-C motif chemokine ligand 19): CytReg; PMID 17182562
- CCL2 (C-C motif chemokine ligand 2): CytReg, DoRothEA-A, ExTRI, TFactS, TRRUST; PMID 12388243, 12488502, 17167270, 17255531, 19404962, 19915063, 7561042, 9558097
- CCL5 (C-C motif chemokine ligand 5): CytReg, TFactS; PMID 11821046, 20523058, 27109100
- CCL8 (C-C motif chemokine ligand 8): GEREDB; PMID 18981157
- CCR1 (C-C motif chemokine receptor 1): TRRUST; PMID 16628196
- CD200 (CD200 molecule): ExTRI, NTNU curated; PMID 19386363
- CD36 (CD36 molecule (CD36 blood group)): GEREDB, Pavlidis2021; PMID 17533179
- CD40 (CD40 molecule): DoRothEA-A, ExTRI, TFactS, TRRUST; PMID 10403401, 10823830, 15182726, 16020513, 16571771, 17507688, 17660512, 20006573
- CD40LG (CD40 ligand): TRRUST; PMID 12855573
- CD69 (CD69 molecule): GEREDB; PMID 11306980
- CD86 (CD86 molecule): DoRothEA-A, ExTRI, HTRI, TRRUST; PMID 10773351
- CDKN1A (cyclin dependent kinase inhibitor 1A): ExTRI, TFactS, TRRUST; PMID 10023678, 10866323, 11162600, 12239594, 16449678, 20738848, 21307941, 22591439
- CDKN1B (cyclin dependent kinase inhibitor 1B): ExTRI, GEREDB, NTNU curated; PMID 18941537, 20407011
- CEBPE (CCAAT enhancer binding protein epsilon): TRRUST; PMID 16918696
- CIITA (class II major histocompatibility complex transactivator): DoRothEA-A, ExTRI, NTNU curated, SIGNOR, TFactS, TRRUST; PMID 10202014, 10652022, 11397960, 11464288, 11981818, 12052885, 12847226, 15247301, 15297606, 17346795, 18601229, 19029990 and 5 more
- CLIC2 (CLIC family member 2): DoRothEA-A; PMID 22951020
- CREM (cAMP responsive element modulator): DoRothEA-A; PMID 22951020
- CSF1 (colony stimulating factor 1): DoRothEA-A, ExTRI, HTRI, NTNU curated; PMID 15624698, 22951020
- CX3CL1 (C-X3-C motif chemokine ligand 1): CytReg; PMID 25040843
- CXCL10 (C-X-C motif chemokine ligand 10): CytReg, DoRothEA-A, ExTRI, GEREDB, NTNU curated, TRRUST; PMID 12754213, 15006601, 17558387, 19136629, 19479051, 20585034, 20833730, 22022583, 23153456, 23740952, 24127910, 25199798 and 3 more
- CXCL11 (C-X-C motif chemokine ligand 11): CytReg; PMID 17202361
- CXCL9 (C-X-C motif chemokine ligand 9): CytReg, ExTRI, TFactS; PMID 12403783, 19136629, 20585034, 9680354
- DCLRE1C (DNA cross-link repair 1C): DoRothEA-A; PMID 22951020
- DDX50 (DExD-box helicase 50): DoRothEA-A; PMID 22951020
- DIMT1 (DIM1 rRNA methyltransferase and ribosome maturation factor): DoRothEA-A; PMID 22951020
- EARS2 (glutamyl-tRNA synthetase 2, mitochondrial): DoRothEA-A; PMID 22951020
- EDEM2 (ER degradation enhancing alpha-mannosidase like protein 2): DoRothEA-A; PMID 19122651, 22951020
- EDN1 (endothelin 1): ExTRI, TRRUST; PMID 20217138
- EIF2AK2 (eukaryotic translation initiation factor 2 alpha kinase 2): DoRothEA-A; PMID 12396729
- ELP3 (elongator acetyltransferase complex subunit 3): DoRothEA-A; PMID 22951020
- ETV7 (ETS variant transcription factor 7): DoRothEA-A; PMID 22951020
- FAS (Fas cell surface death receptor): ExTRI, GEREDB, NTNU curated, TRRUST; PMID 11309387, 14602726, 16317104, 19262492, 22805310
- FASLG (Fas ligand): GEREDB; PMID 11309387
- FBXO5 (F-box protein 5): DoRothEA-A; PMID 22951020
- FCGR1A (Fc gamma receptor Ia): DoRothEA-A, ExTRI, TFactS, TRRUST; PMID 10820245, 12130529, 14734612, 16516295, 7995951, 8483949, 8647290, 8830676, 9551929, 9748323
- FOS (Fos proto-oncogene, AP-1 transcription factor subunit): DoRothEA-A, ExTRI, HTRI, TFactS; PMID 12600988, 17558387, 7507205, 7510676, 8770944, 8830676, 8874187
- FOXP3 (forkhead box P3): ExTRI, GEREDB, NTNU curated, TRRUST; PMID 19124747
- GAST (gastrin): ExTRI, TRRUST; PMID 12482935, 15055356, 17427945, 19917672, 20568281, 20949125, 9491997
- GBP1 (guanylate binding protein 1): DoRothEA-A, ExTRI, NTNU curated; PMID 1281555, 17558387, 7823961
- GBP2 (guanylate binding protein 2): ExTRI, TFactS; PMID 17293456
- GFI1 (growth factor independent 1 transcriptional repressor): ExTRI, GEREDB; PMID 19505891
- GLS (glutaminase): ExTRI, NTNU curated, TRRUST; PMID 22479354, 24086752
- GPR146 (G protein-coupled receptor 146): Pavlidis2021; PMID 28464285
- GSTK1 (glutathione S-transferase kappa 1): DoRothEA-A; PMID 22951020
- HAMP (hepcidin antimicrobial peptide): ExTRI, GEREDB; PMID 19652026
- HDAC7 (histone deacetylase 7): DoRothEA-A; PMID 22951020
- HLA-A (major histocompatibility complex, class I, A): GEREDB; PMID 19439556, 9396771
- HMOX1 (heme oxygenase 1): TRRUST; PMID 19129475
- HSPA4 (heat shock protein family A (Hsp70) member 4): ExTRI, NTNU curated; PMID 10440232, 9880553
- HSPB1 (heat shock protein family B (small) member 1): GEREDB; PMID 12917439
- ICAM1 (intercellular adhesion molecule 1): DoRothEA-A, ExTRI, HTRI, TRRUST; PMID 10830295, 11278281, 11641425, 12651068, 19122651, 22951020, 23347335, 7957928, 9353323, 9888295, 9990314
- IDO1 (indoleamine 2,3-dioxygenase 1): DoRothEA-A, ExTRI, NTNU curated; PMID 7553221, 8663541, 9731757
- IFI27 (interferon alpha inducible protein 27): ExTRI, NTNU curated; PMID 12356687
- IFI35 (interferon induced protein 35): DoRothEA-A; PMID 22951020
- IFI6 (interferon alpha inducible protein 6): DoRothEA-A; PMID 3359997
- IFIT1 (interferon induced protein with tetratricopeptide repeats 1): DoRothEA-A; PMID 11991981
- IFIT3 (interferon induced protein with tetratricopeptide repeats 3): ExTRI, GEREDB, TRRUST; PMID 17050680, 17933493, 21056555
- IFITM1 (interferon induced transmembrane protein 1): DoRothEA-A; PMID 2492664
- IFNG (interferon gamma): CytReg, ExTRI, TRRUST; PMID 10201928, 10373559, 10440232, 10585866, 10707961, 10713330, 10830295, 10881178, 10982806, 11390994, 11416037, 12052885 and 58 more
- IGFLR1 (IGF like family receptor 1): DoRothEA-A; PMID 19122651, 22951020
- IL10 (interleukin 10): CytReg, DoRothEA-A, ExTRI, TRRUST; PMID 12817009, 18292493, 19124156, 19703987, 20709027, 21041726, 21398617
- IL12A (interleukin 12A): CytReg, ExTRI, SIGNOR; PMID 19029990, 19164128, 20709027, 21987655
- IL17A (interleukin 17A): CytReg, ExTRI; PMID 21659501, 24408967
- IL17RA (interleukin 17 receptor A): ExTRI, NTNU curated; PMID 21659501
- IL18BP (interleukin 18 binding protein): ExTRI, NTNU curated; PMID 19046253
- IL21 (interleukin 21): CytReg, ExTRI, TFactS; PMID 15178704, 26170288
- IL2RA (interleukin 2 receptor subunit alpha): TFactS, TRRUST; PMID 10068671, 12244150
- IL6ST (interleukin 6 cytokine family signal transducer): DoRothEA-A, TFactS; PMID 9169475
- INO80 (INO80 complex ATPase subunit): DoRothEA-A; PMID 22951020
- IRF1 (interferon regulatory factor 1): DoRothEA-A, ExTRI, HTRI, NTNU curated, TFactS, TRRUST; PMID 10068671, 10528163, 10666420, 10764778, 11694349, 11752148, 12077266, 16140971, 17270146, 17558387, 18401423, 18497060 and 14 more
- IRF2 (interferon regulatory factor 2): DoRothEA-A; PMID 17558387, 22951020
- IRF7 (interferon regulatory factor 7): DoRothEA-A, ExTRI, GEREDB, NTNU curated, SIGNOR, TFactS, TRRUST; PMID 11877397, 12768031, 15664995, 15767254, 16628196, 22252317, 22951020
- IRF8 (interferon regulatory factor 8): ExTRI, NTNU curated, TRRUST; PMID 10092656, 16918696, 19074829
- IRF9 (interferon regulatory factor 9): DoRothEA-A; PMID 22951020
- ISG15 (ISG15 ubiquitin like modifier): DoRothEA-A; PMID 347694
- ISG20 (interferon stimulated exonuclease gene 20): DoRothEA-A; PMID 10871365
- JAK2 (Janus kinase 2): ExTRI, TRRUST; PMID 12223098, 21239533
- KDM6B (lysine demethylase 6B): ExTRI, NTNU curated; PMID 24097101
- KIF2A (kinesin family member 2A): DoRothEA-A; PMID 19122651, 22951020
- KRT17 (keratin 17): SIGNOR, TRRUST; PMID 21796151
- LAP3 (leucine aminopeptidase 3): DoRothEA-A; PMID 22951020
- LAT (linker for activation of T cells): ExTRI, NTNU curated; PMID 14982724
- LCN2 (lipocalin 2): ExTRI, NTNU curated, TRRUST; PMID 24049731, 24391115
- LONP1 (lon peptidase 1, mitochondrial): TFactS; PMID 10068671
- LY96 (lymphocyte antigen 96): ExTRI, TRRUST; PMID 21572044
- MAN1A1 (mannosidase alpha class 1A member 1): DoRothEA-A; PMID 22951020
- MCL1 (MCL1 apoptosis regulator, BCL2 family member): GEREDB; PMID 19609277
- MED16 (mediator complex subunit 16): DoRothEA-A; PMID 22951020
- MMP7 (matrix metallopeptidase 7): GEREDB; PMID 16494848
- MTMR9 (myotubularin related protein 9): DoRothEA-A; PMID 22951020
- MUC1 (mucin 1, cell surface associated): DoRothEA-A, ExTRI, TFactS, TRRUST; PMID 11084045, 17151127, 19122651
- MUC4 (mucin 4, cell surface associated): DoRothEA-A, ExTRI, GEREDB, SIGNOR, TRRUST; PMID 17525742, 19757157, 22537161, 22757586
- MVP (major vault protein): DoRothEA-A, ExTRI, TRRUST; PMID 16418217
- MX1 (MX dynamin like GTPase 1): DoRothEA-A; PMID 9781817
- MYD88 (MYD88 innate immune signal transduction adaptor): ExTRI, TFactS; PMID 18024894, 7567467
- NMI (N-myc and STAT interactor): DoRothEA-A; PMID 22951020
- NOS2 (nitric oxide synthase 2): DoRothEA-A, ExTRI, Pavlidis2021, SIGNOR, TRRUST; PMID 10848596, 10882409, 11438703, 12162464, 12417260, 12586443, 12902503, 14530341, 14722242, 16140971, 16284791, 16318585 and 13 more
- NOX5 (NADPH oxidase 5): TRRUST; PMID 22348975
- OAS1 (2'-5'-oligoadenylate synthetase 1): DoRothEA-A, ExTRI, NTNU curated; PMID 22305621, 23110939, 2456211
- OPRM1 (opioid receptor mu 1): DoRothEA-A, ExTRI, TRRUST; PMID 15448191, 18284609
- OSM (oncostatin M): ExTRI, TFactS; PMID 19404962
- PML (PML nuclear body scaffold): ExTRI, TRRUST; PMID 15519999, 21115099, 22589541
- POMC (proopiomelanocortin): ExTRI, NTNU curated; PMID 12239103, 12639901, 15319449, 18715881
- PPARA (peroxisome proliferator activated receptor alpha): ExTRI, TRRUST; PMID 24242046
- PPIP5K2 (diphosphoinositol pentakisphosphate kinase 2): DoRothEA-A; PMID 22951020
- PRF1 (perforin 1): TFactS; PMID 10072525
- PSMB9 (proteasome 20S subunit beta 9): DoRothEA-A, ExTRI, NTNU curated, TRRUST; PMID 10764778, 10921891, 14735146, 16512786, 16703666, 19122651, 9632673
- PTGS2 (prostaglandin-endoperoxide synthase 2): ExTRI, TRRUST; PMID 10433370, 12586443, 16685393, 17016440, 17270146, 17505916
- PWP2 (PWP2 small subunit processome component): DoRothEA-A; PMID 22951020
- S100A10 (S100 calcium binding protein A10): ExTRI, SIGNOR, TRRUST; PMID 12645529
- SBNO2 (strawberry notch homolog 2): DoRothEA-A; PMID 22951020
- SNRNP27 (small nuclear ribonucleoprotein U4/U6.U5 subunit 27): DoRothEA-A; PMID 22951020
- SOCS1 (suppressor of cytokine signaling 1): ExTRI, Pavlidis2021, SIGNOR; PMID 10820262, 12193701, 12438448, 19482358, 24963279
- SOCS2 (suppressor of cytokine signaling 2): GEREDB; PMID 11115404
- SOCS3 (suppressor of cytokine signaling 3): DoRothEA-A, ExTRI, SIGNOR, TFactS, TRRUST; PMID 10359822, 12639901, 14742442, 15339920, 17091494, 17558387, 19115200, 19122651, 19643666
- STAT1 (signal transducer and activator of transcription 1): ExTRI, TFactS; PMID 11390994, 12223098, 12388243, 16782051, 17558024, 20063384, 20110463, 20600850, 22482967, 22517765, 22693070, 22805310 and 5 more
- STAT2 (signal transducer and activator of transcription 2): DoRothEA-A, TRRUST; PMID 16918696, 19122651
- TAP1 (transporter 1, ATP binding cassette subfamily B member): ExTRI, NTNU curated, SIGNOR, TRRUST; PMID 10975834, 14735146, 15240699, 15778351, 9632673
- TBX21 (T-box transcription factor 21): ExTRI, NTNU curated, TRRUST; PMID 16301649, 17575072, 18414429
- TLR3 (toll like receptor 3): SIGNOR, TRRUST; PMID 16628196
- TNF (tumor necrosis factor): CytReg, ExTRI; PMID 12403783, 17878383, 21659501, 22589541, 23922745, 24012417, 9169460
- TNFSF11 (TNF superfamily member 11): CytReg, ExTRI; PMID 19556344
- TNFSF13B (TNF superfamily member 13b): CytReg, ExTRI, IntAct, TRRUST; PMID 18334541, 23271704
- TP53 (tumor protein p53): TRRUST; PMID 14602726, 24655378
- TRAF6 (TNF receptor associated factor 6): ExTRI, NTNU curated; PMID 21527253
- UBR1 (ubiquitin protein ligase E3 component n-recognin 1): DoRothEA-A; PMID 19122651, 22951020
- UPP1 (uridine phosphorylase 1): ExTRI, TRRUST; PMID 20544543
- VIP (vasoactive intestinal peptide): DoRothEA-A, TFactS, TRRUST; PMID 11259431, 12425940, 17558387, 7595475, 7708062, 7713908, 9642274
- VPS33B (VPS33B late endosome and lysosome associated): DoRothEA-A; PMID 22951020
- XAF1 (XIAP associated factor 1): ExTRI, GEREDB, GOA, TRRUST; PMID 18035482
- ZC3HAV1 (zinc finger CCCH-type containing, antiviral 1): DoRothEA-A; PMID 19122651, 22951020
- ZNF655 (zinc finger protein 655): DoRothEA-A; PMID 22951020

Repressed targets (23):
- CCL11 (C-C motif chemokine ligand 11): GEREDB; PMID 14733929
- CCN2 (cellular communication network factor 2): ExTRI, NTNU curated; PMID 17116388
- CXCL8 (C-X-C motif chemokine ligand 8): ExTRI, NTNU curated, TFactS; PMID 15057743, 18370868, 2606351
- FCGRT (Fc gamma receptor and transporter): DoRothEA-A, ExTRI, HTRI, TRRUST; PMID 18566411
- FGFR3 (fibroblast growth factor receptor 3): TRRUST; PMID 16410555
- HMGB1 (high mobility group box 1): GEREDB; PMID 17172981
- HSP90AA1 (heat shock protein 90 alpha family class A member 1): ExTRI, TRRUST; PMID 10440232, 12940076, 21430289, 9880553
- IFI30 (IFI30 lysosomal thiol reductase): ExTRI, NTNU curated; PMID 21039465
- IFNB1 (interferon beta 1): CytReg, ExTRI, TRRUST; PMID 10321980, 15194680, 16020513, 17374731, 18035482, 19096445, 22479354, 24478085, 9325014
- IL1R1 (interleukin 1 receptor type 1): DoRothEA-A, GEREDB, TRRUST; PMID 15972639, 19122651
- IL6 (interleukin 6): CytReg, ExTRI, GEREDB, TRRUST; PMID 18616672, 19703987, 20693420, 23675777, 24012417, 24242046, 7619083, 8683127
- MDM2 (MDM2 proto-oncogene): ExTRI, GEREDB; PMID 14602726, 15217838
- MMP13 (matrix metallopeptidase 13): ExTRI, GEREDB, SIGNOR, TRRUST; PMID 10645003, 17179173, 17208315
- MMP9 (matrix metallopeptidase 9): ExTRI, GEREDB, NTNU curated, TRRUST; PMID 10817568, 15247301, 18028425, 19616522, 19965686
- NR1H4 (nuclear receptor subfamily 1 group H member 4): DoRothEA-A, HTRI, TRRUST; PMID 19393742
- PPARG (peroxisome proliferator activated receptor gamma): ExTRI, NTNU curated; PMID 11554754, 15339920
- PRKCE (protein kinase C epsilon): ExTRI, TRRUST; PMID 24825907
- PRL (prolactin): ExTRI, GEREDB; PMID 11416037, 16140971, 9212064, 9806359
- SCARB1 (scavenger receptor class B member 1): ExTRI, GEREDB, TRRUST; PMID 17998316
- SCGB3A1 (secretoglobin family 3A member 1): ExTRI, NTNU curated; PMID 16237061, 19135978
- SKP2 (S-phase kinase associated protein 2): ExTRI, NTNU curated; PMID 20407011
- SP7 (Sp7 transcription factor): ExTRI, GEREDB; PMID 20063384
- TNFSF10 (TNF superfamily member 10): CytReg, ExTRI; PMID 17617740

Targets with no sign in the literature, counted as activated by default (138):
- MLC1 (modulator of VRAC current 1): ExTRI; PMID 20053773
- SERPINB3 (serpin family B member 3): GEREDB; PMID 15677460
- RUNX3 (RUNX family transcription factor 3): ExTRI; PMID 20016942
- SEMA4B (semaphorin 4B): DoRothEA-A; PMID 19122651, 22951020
- SLURP1 (secreted LY6/PLAUR domain containing 1): ExTRI; PMID 15871904
- CDK8 (cyclin dependent kinase 8): ExTRI; PMID 23352233
- IL13 (interleukin 13): ExTRI; PMID 16951379
- TLR8 (toll like receptor 8): ExTRI; PMID 20829351
- CASP3 (caspase 3): GEREDB; PMID 11287556, 9374464
- A2M (alpha-2-macroglobulin): ExTRI; PMID 9722518
- SLPI (secretory leukocyte peptidase inhibitor): ExTRI, NTNU curated; PMID 24285265
- COPS5 (COP9 signalosome subunit 5): ExTRI; PMID 21935931
- IFNA1 (interferon alpha 1): CytReg, ExTRI, TRRUST; PMID 10406469, 10586107, 11244574, 11566724, 11591697, 11909852, 11972347, 12356687, 12748307, 1315834, 14978477, 15467722 and 29 more
- RC3H1 (ring finger and CCCH-type domains 1): ExTRI; PMID 25062971
- CSNK2A2 (casein kinase 2 alpha 2): ExTRI; PMID 17255531
- ZNF302 (zinc finger protein 302): DoRothEA-A; PMID 19122651
- PARK7 (Parkinsonism associated deglycase): ExTRI; PMID 24963279
- PTN (pleiotrophin): GEREDB; PMID 19917672
- RB1 (RB transcriptional corepressor 1): ExTRI; PMID 15055356
- ABCB1 (ATP binding cassette subfamily B member 1): ExTRI; PMID 20053773
- ZNF181 (zinc finger protein 181): DoRothEA-A; PMID 19122651
- CHAT (choline O-acetyltransferase): GEREDB, TRRUST; PMID 12425940
- HSP90B2P (heat shock protein 90 beta family member 2, pseudogene): ExTRI; PMID 12349944
- KRT79 (keratin 79): ExTRI; PMID 22002246
- ZNF79 (zinc finger protein 79): DoRothEA-A; PMID 19122651
- STAT3 (signal transducer and activator of transcription 3): DoRothEA-A, TRRUST; PMID 17558387, 19122651, 22693070
- PLCG1 (phospholipase C gamma 1): ExTRI; PMID 9325014
- FOXO3 (forkhead box O3): ExTRI; PMID 17558024
- CNTF (ciliary neurotrophic factor): ExTRI; PMID 8699527
- CLU (clusterin): GEREDB; PMID 16652143
- ABCA1 (ATP binding cassette subfamily A member 1): GEREDB; PMID 12006410
- MDC1 (mediator of DNA damage checkpoint 1): ExTRI; PMID 18173747
- VANGL1 (VANGL planar cell polarity protein 1): ExTRI; PMID 20098684
- LGALS3 (galectin 3): ExTRI; PMID 14670297
- GATA3 (GATA binding protein 3): ExTRI; PMID 19124715
- BST2 (bone marrow stromal cell antigen 2): DoRothEA-A; PMID 19122651
- HLA-E (major histocompatibility complex, class I, E): DoRothEA-A, ExTRI, HTRI, TRRUST; PMID 11137213, 17579067, 19122651, 8702722, 9858567
- GREB1 (growth regulating estrogen receptor binding 1): IntAct; PMID 25303530
- CFTR (CF transmembrane conductance regulator): GEREDB, TRRUST; PMID 19061877
- NOX1 (NADPH oxidase 1): TRRUST; PMID 19834108
- SMARCA4 (SWI/SNF related BAF chromatin remodeling complex subunit ATPase 4): ExTRI, TRRUST; PMID 16195385
- TSHB (thyroid stimulating hormone subunit beta): ExTRI; PMID 10830295
- JAK1 (Janus kinase 1): ExTRI; PMID 10830295, 12223098, 20006573
- AKT1 (AKT serine/threonine kinase 1): ExTRI; PMID 24218138
- ABCC8 (ATP binding cassette subfamily C member 8): ExTRI; PMID 11438703, 17158780
- PTPN6 (protein tyrosine phosphatase non-receptor type 6): ExTRI; PMID 18331586
- CTSL (cathepsin L): TRRUST; PMID 11556541
- FGL2 (fibrinogen like 2): ExTRI; PMID 16709865
- MET (MET proto-oncogene, receptor tyrosine kinase): DoRothEA-A; PMID 17558387
- CD274 (CD274 molecule): GEREDB; PMID 17363736
- CSN2 (casein beta): ExTRI, NTNU curated; PMID 10358045, 8830676, 9195960, 9231797
- CTSB (cathepsin B): TRRUST; PMID 11556541
- TRIM63 (tripartite motif containing 63): ExTRI; PMID 15664995
- CD14 (CD14 molecule): GEREDB; PMID 15944287
- MAPKAPK2 (MAPK activated protein kinase 2): ExTRI; PMID 23365759
- RHOA (ras homolog family member A): GEREDB; PMID 19502801
- CEBPD (CCAAT enhancer binding protein delta): ExTRI; PMID 15930175
- REST (RE1 silencing transcription factor): ExTRI; PMID 23598529
- JUN (Jun proto-oncogene, AP-1 transcription factor subunit): ExTRI; PMID 15194680
- PIM1 (Pim-1 proto-oncogene, serine/threonine kinase): TRRUST; PMID 10068671
- MAP3K14 (mitogen-activated protein kinase kinase kinase 14): ExTRI; PMID 21527253
- ADAMTS4 (ADAM metallopeptidase with thrombospondin type 1 motif 4): GEREDB; PMID 17208315
- TP53BP1 (tumor protein p53 binding protein 1): GEREDB; PMID 15784679
- ESR1 (estrogen receptor 1): ExTRI; PMID 20526365
- KITLG (KIT ligand): ExTRI; PMID 7796811
- ITGB1 (integrin subunit beta 1): ExTRI; PMID 22589541
- IL1B (interleukin 1 beta): CytReg, ExTRI, TRRUST; PMID 17386941, 23922745
- CD22 (CD22 molecule): GEREDB, TRRUST; PMID 12855573
- TRIP6 (thyroid hormone receptor interactor 6): ExTRI, NTNU curated; PMID 16380218
- CD79A (CD79a molecule): ExTRI; PMID 20016942
- BIRC2 (baculoviral IAP repeat containing 2): ExTRI; PMID 20098684
- IL27 (interleukin 27): ExTRI, TRRUST; PMID 19124747, 22761702
- NOX4 (NADPH oxidase 4): TRRUST; PMID 19834108
- EGLN3 (egl-9 family hypoxia inducible factor 3): DoRothEA-A, ExTRI; PMID 17558387, 19574556
- SNAP91 (synaptosome associated protein 91): ExTRI; PMID 8483949
- hsa-miR-221-3p: ExTRI; PMID 20110463
- POU3F1 (POU class 3 homeobox 1): ExTRI; PMID 20687925
- IL12B (interleukin 12B): CytReg, SIGNOR; PMID 19029990, 24012417
- ACAT1 (acetyl-CoA acetyltransferase 1): ExTRI, TRRUST; PMID 11399774, 18000807
- FGFR1 (fibroblast growth factor receptor 1): ExTRI; PMID 22002246
- FGF2 (fibroblast growth factor 2): ExTRI, TRRUST; PMID 16494848, 19556344, 23086340
- CCL3 (C-C motif chemokine ligand 3): CytReg, TRRUST; PMID 16628196
- IL4 (interleukin 4): ExTRI, GEREDB; PMID 10725793, 12388243, 17878383, 19587017, 9548487
- VIM (vimentin): ExTRI; PMID 10670648
- CCND1 (cyclin D1): ExTRI, NTNU curated; PMID 21084836
- TYK2 (tyrosine kinase 2): ExTRI; PMID 20687925
- STAT6 (signal transducer and activator of transcription 6): ExTRI; PMID 9548487
- CREBBP (CREB binding lysine acetyltransferase): ExTRI; PMID 12403783
- TNFRSF1A (TNF receptor superfamily member 1A): ExTRI; PMID 23376950
- TIMP3 (TIMP metallopeptidase inhibitor 3): ExTRI; PMID 23078099
- KLF4 (KLF transcription factor 4): ExTRI; PMID 12441126
- BCR (BCR activator of RhoGEF and GTPase): ExTRI; PMID 20200400
- IVL (involucrin): ExTRI, NTNU curated, TRRUST; PMID 10585866
- IFNLR1 (interferon lambda receptor 1): ExTRI, NTNU curated, TRRUST; PMID 20372826
- IFNGR1 (interferon gamma receptor 1): ExTRI; PMID 9024990
- NUCLEOLIN (nucleolin multifunctional protein): GEREDB; PMID 20011528
- C1QB (complement C1q B chain): ExTRI; PMID 21862594
- HTRA1 (HtrA serine peptidase 1): ExTRI, NTNU curated; PMID 24907345
- TIMP1 (TIMP metallopeptidase inhibitor 1): GEREDB, TRRUST; PMID 11918744, 12846741
- TP73 (tumor protein p73): ExTRI; PMID 17346710
- FSCN1 (fascin actin-bundling protein 1): ExTRI; PMID 20098684
- HSP90AA2P (heat shock protein 90 alpha family class A member 2, pseudogene): ExTRI; PMID 12940076, 17427945
- ABL1 (ABL proto-oncogene 1, non-receptor tyrosine kinase): ExTRI; PMID 21935931
- CFH (complement factor H): ExTRI; PMID 17558024
- ST14 (ST14 transmembrane serine protease matriptase): ExTRI; PMID 21295011
- ZFP36 (ZFP36 zinc finger CCCH-type): GEREDB; PMID 16514065
- BCL2L14 (BCL2 like 14): ExTRI, NTNU curated; PMID 16987558
- PIAS1 (protein inhibitor of activated STAT 1): ExTRI; PMID 15297606, 17606919
- PIK3CB (phosphatidylinositol-4,5-bisphosphate 3-kinase catalytic subunit beta): ExTRI; PMID 23365759
- HSPG2 (heparan sulfate proteoglycan 2): GEREDB; PMID 9468523
- TNFRSF10B (TNF receptor superfamily member 10b): ExTRI; PMID 11139340
- CH25H (cholesterol 25-hydroxylase): GEREDB; PMID 20699362
- MED23 (mediator complex subunit 23): ExTRI; PMID 12509459
- IFNL3 (interferon lambda 3): ExTRI; PMID 15467722, 8454630
- MAPK1 (mitogen-activated protein kinase 1): ExTRI; PMID 24218138
- EGFR (epidermal growth factor receptor): TRRUST; PMID 10558875, 22693070
- ZNF230 (zinc finger protein 230): DoRothEA-A; PMID 19122651
- PIK3R1 (phosphoinositide-3-kinase regulatory subunit 1): ExTRI; PMID 24218138
- DEFB4B (defensin beta 4B): GEREDB; PMID 17928537
- RELA (RELA proto-oncogene, NF-kB subunit): ExTRI; PMID 24523406
- PDGFB (platelet derived growth factor subunit B): ExTRI; PMID 7510676
- TGFA (transforming growth factor alpha): ExTRI; PMID 22906315
- SMAD3 (SMAD family member 3): ExTRI; PMID 20016942
- NPAT (nuclear protein, coactivator of histone transcription): ExTRI; PMID 20053773
- MAP1LC3B (microtubule associated protein 1 light chain 3 beta): GEREDB; PMID 21099673
- GADD45A (growth arrest and DNA damage inducible alpha): ExTRI; PMID 24894488
- ACSL1 (acyl-CoA synthetase long chain family member 1): ExTRI; PMID 23426369
- COL1A2 (collagen type I alpha 2 chain): ExTRI, NTNU curated; PMID 11134049
- COL2A1 (collagen type II alpha 1 chain): ExTRI; PMID 12223098
- BACE1 (beta-secretase 1): ExTRI; PMID 17091494, 19508864
- SERPINB4 (serpin family B member 4): GEREDB; PMID 15677460
- MSR1 (macrophage scavenger receptor 1): ExTRI; PMID 11348881
- TRIM25 (tripartite motif containing 25): DoRothEA-A, HTRI; PMID 17069755, 19122651
- CASP2 (caspase 2): GEREDB; PMID 11287556, 9374464
- SLC26A3 (solute carrier family 26 member 3): ExTRI; PMID 19940027
- LPL (lipoprotein lipase): ExTRI, NTNU curated; PMID 12859963
- PLSCR1 (phospholipid scramblase 1): DoRothEA-A, TRRUST; PMID 16260419, 19122651
- IFIT2 (interferon induced protein with tetratricopeptide repeats 2): ExTRI, NTNU curated; PMID 15194680
